Causal activity model. Organism: Mus musculus.

1. activity of Mfsd8 [mutant phenotype: PMID 27654426]
   occurs in: photoreceptor cell [PMID 27654426]
   is causally upstream of or within neuron apoptotic process [mutant phenotype: PMID 27654426]

2. activity of Mfsd8 [mutant phenotype: PMID 27654426]
   occurs in: retina [PMID 27654426]
   is causally upstream of or within gliogenesis [mutant phenotype: PMID 27654426]

3. activity of Mfsd8 [mutant phenotype: PMID 27654426]
   occurs in: retina [PMID 27654426]
   is causally upstream of or within gene expression [mutant phenotype: PMID 27654426]

4. activity of Mfsd8 [mutant phenotype: PMID 27654426]
   is causally upstream of or within inclusion body assembly [mutant phenotype: PMID 27654426]

5. activity of Mfsd8 [mutant phenotype: PMID 27654426]
   is causally upstream of or within maintenance of location [mutant phenotype: PMID 27654426]

Gene products: Mfsd8

Model: Mfsd8 mouse PMID:27654426